Organism: Homo sapiens

Steps in order:

(1) Phosphorylation
Equation: MEK => MEK_p {phosphorylated}
Takes place in: extrinsic component of cytoplasmic side of plasma membrane
Catalysed by: Raf_p {phosphorylated}
Where:
  MEK: family of Homo sapiens MAP2K2, MAP2K1; Caenorhabditis elegans mek-2; Drosophila melanogaster Dsor1
  MEK_p: family of Homo sapiens MAP2K2, MAP2K1; Caenorhabditis elegans mek-2; Drosophila melanogaster Dsor1
  Raf_p: family of Homo sapiens RAF1, BRAF, ARAF; Caenorhabditis elegans lin-45; Drosophila melanogaster Raf
Evidence (PubMed): 10341237, 11752597
Next: step 2

(2) Phosphorylation
Equation: ERK => ERK_p {phosphorylated}
Takes place in: extrinsic component of cytoplasmic side of plasma membrane
Catalysed by: MEK_p {phosphorylated}
Where:
  ERK: family of Homo sapiens MAPK3, MAPK1; Caenorhabditis elegans mpk-1; Drosophila melanogaster rl
  ERK_p: family of Homo sapiens MAPK3, MAPK1; Caenorhabditis elegans mpk-1; Drosophila melanogaster rl
Evidence (PubMed): 10341237, 14734786

Participating genes (7): ARAF, BRAF, MAP2K1, MAP2K2, MAPK1, MAPK3, RAF1
Caenorhabditis elegans genes: lin-45, mek-2, mpk-1
Drosophila melanogaster genes: Dsor1, Raf, rl

These steps make up the pathway: ERK cascade ( GPCR GroupI metabotropic glutamate receptor signaling pathway )
INOH (Pathway Commons 12) IEV_0000115

Evidence (PubMed): 14734786